phosphatidylinositol bisphosphate
Type: small molecule
Organism: Homo sapiens
Identifier: CHEBI:37328

Targets:
- phosphatidylinositol bisphosphate (small molecule) up-regulates the activity of AKT1 by chemical activation. PMID 18249092
- phosphatidylinositol bisphosphate (small molecule) up-regulates the activity of CADPS by chemical activation. PMID 24363652
- phosphatidylinositol bisphosphate (small molecule) up-regulates the activity of CADPS2 by chemical activation. PMID 24363652
- phosphatidylinositol bisphosphate (small molecule) up-regulates the activity of WASL by chemical activation. PMID 10219243
- phosphatidylinositol bisphosphate (small molecule) down-regulates the activity of CAPZA1 by chemical inhibition. PMID 12788695
- phosphatidylinositol bisphosphate (small molecule) down-regulates the activity of GSN by chemical inhibition. PMID 12788695